GalR regulon
Lactobacillus plantarum WCFS1, RegPrecise 3

Biological process: Galactosides utilization; Galactose utilization
Effector: Galactose
Regulator family: LacI
Regulator locus tag: lp_3488, lp_3479
Regulog: GalR - Lactobacillaceae
Regulator type: Transcription factor
Regulation mode: repressor
Size: 8 genes in 3 operons
Method: comparative genomics reconstruction; positions are relative to the first gene's start codon

Regulated operons:
- lacL-lacM. Site: ATAGTTTTACTAAAATTTT at -266 (score 5.9). Genes: lacL (lp_3483): Beta-galactosidase large subunit (EC 3.2.1.23); lacM (lp_3484): Beta-galactosidase small subunit (EC 3.2.1.23).
- lacS2-melA. Site: CAAATTTTACTAAAAATCA at -88 (score 5.7). Genes: lacS2 (lp_3486): Lactose and galactose permease, GPH translocator family; melA (lp_3485): Alpha-galactosidase (EC 3.2.1.22).
- galK-galE-galT-galR. Site: AAAATTTTAGTAAAACTAT at -36 (score 6). Genes: galK (lp_3482): Galactokinase (EC 2.7.1.6); galE (lp_3481): UDP-glucose 4-epimerase (EC 5.1.3.2); galT (lp_3480): Galactose-1-phosphate uridylyltransferase (EC 2.7.7.10); galR (lp_3479): Galactose utilization transcriptional regulator GalR, LacI family.
